*Inositol Phosphate metabolism in Trypanosoma cruzi Dm28c
Subsystem of iIS312, a genome-scale metabolic model of Trypanosoma cruzi Dm28c. It holds 9 reactions and 18 genes.

1. 1-phosphatidylinositol 3-kinase
   ATP C10H12N5O13P3 + 0.01 Phosphatidyl 1D myo inositol L major => ADP C10H12N5O10P2 + H+ + 0.01 1 Phosphatidyl 1D myo inositol 3 phosphate  (cytosol)
   Genes: TCDM_00926 or TCDM_02432 or TCDM_02474 or TCDM_06681 or TCDM_07251 or TCDM_08153 or TCDM_08154

2. Myo-inositol 1-phosphatase, EC 3.1.3.25
   H2O + 1D-myo-Inositol 1-phosphate => Myo-Inositol + Phosphate  (cytosol)
   Genes: TCDM_03084 or TCDM_05171
   Rhea 27670, 27671; KEGG R01185; MetaNetX MNXR101570

3. Phosphatidylinositol 4-kinase
   ATP C10H12N5O13P3 + 0.01 Phosphatidyl 1D myo inositol L major => ADP C10H12N5O10P2 + H+ + 0.01 1 Phosphatidyl 1D myo inositol 4 phosphate  (cytosol)
   Genes: TCDM_02509 or TCDM_04322 or TCDM_04323

4. Phosphatidylinositol 4-phosphate 5-kinase
   ATP C10H12N5O13P3 + 0.01 1 Phosphatidyl 1D myo inositol 4 phosphate => ADP C10H12N5O10P2 + H+ + 0.01 Phosphatidylinositol 4 5 bisphosphate  (cytosol)
   Genes: TCDM_02803 or TCDM_03667

5. 1-phosphatidylinositol-4,5-bisphosphate phosphodiesterase
   H2O + 0.01 Phosphatidylinositol 4 5 bisphosphate => 0.01 1 2 Diacylglycerol L major + H+ + 1D myo Inositol 1 4 5 trisphosphate  (cytosol)
   Genes: TCDM_00733 or TCDM_00734

6. Inositol-1,4,5-trisphosphate 5-phosphatase
   H2O + 1D myo Inositol 1 4 5 trisphosphate => D myo Inositol 1 4 bisphosphate + Phosphate  (cytosol)
   Genes: TCDM_00697

7. D-myo-Inositol-1,4-bisphosphate 1-phosphohydrolase
   D myo Inositol 1 4 bisphosphate + H2O + 2 H+ => 1D-myo-Inositol 4-phosphate + Phosphate  (cytosol)
   Genes: TCDM_08573

8. Myo-inositol 4-phosphatase
   H2O + 1D-myo-Inositol 4-phosphate => 2 H+ + Myo-Inositol + Phosphate  (cytosol)
   Genes: TCDM_03084 or TCDM_05171

9. Myo-inositol 3-phosphatase
   H2O + 1D-myo-Inositol 3-phosphate => 2 H+ + Myo-Inositol + Phosphate  (cytosol)
   Genes: TCDM_03084 or TCDM_05171

Genes: TCDM_08573, TCDM_02803, TCDM_03667, TCDM_00926, TCDM_02432, TCDM_02474, TCDM_06681, TCDM_07251, TCDM_08153, TCDM_08154, TCDM_03084, TCDM_05171, TCDM_02509, TCDM_04322, TCDM_04323, TCDM_00733, TCDM_00734, TCDM_00697